Transcriptome Analysis of Insulin Signaling-Associated Transcription Factors in C. elegans Reveal Their Genome-Wide Target Genes Specificity and Complexity
Transcriptome Analysis of Insulin Signaling-Associated Transcription Factors in C. elegans Reveal Their Genome-Wide Target Genes Specificity and Complexity. Neha Kaushik, et al. Int J Mol Sci. 2021 Nov;22(22):12462. PMC8618238, F6

Gene networks of DAF-16 and SKN-1-regulated genes under rIIS conditions. (A) DAF-16-dependent pathway network. Most of the genes are activated in FoxO and calcium signaling, while ribosome biogenesis, pyrimidine metabolism, phagosome, and glycerophospholipids-related genes were found to be in a repressed condition. (B) SKN-1-dependent pathway network. Longevity regulating genes are activated while phagosome, pentose, and glucuronate interconversion genes remain repressed. Activated and repressed genes are shown by green and red colors, respectively.

Candidate Caenorhabditis elegans genes, from OCR of the figure and alias matching: mec-7, hsp-70, act-4, act-2, act-3, mec-12
